ModelSEED biochemistry: compounds

prostaglandin D2-ethanolamide (cpd41357): formula C22H37NO5, charge 0; SMILES CCCCC[C@H](O)/C=C/[C@H]1C(=O)C[C@H](O)[C@@H]1C/C=C\CCCC(=O)NCCO; InChIKey KEYDJKSQFDUAGF-YIRKRNQHSA-N; synonyms (5Z,13E,15S)-9alpha,15-dihydroxy-N-(2-hydroxyethyl)-11-oxoprosta-5,13-dien-1-amide; N-(9S,15S-dihydroxy-11-oxo-5Z,13E-prostadienoyl)-ethanolamine; PGD(2) 1-ethanolamide; PGD2 EA; PGD2 ethanolamide; PGD2-ethanolamide; PMD2; prostaglandin D2-EA; ChEBI 85174; reaction: NADPH + H+ + prostaglandin D2-ethanolamide <=> NADP + 11beta-prostaglandin F2-ethanolamide (rxn52058)
11beta-prostaglandin F2-ethanolamide (cpd41358): formula C22H39NO5, charge 0; SMILES CCCCC[C@H](O)/C=C/[C@@H]1[C@@H](C/C=C\CCCC(=O)NCCO)[C@@H](O)C[C@@H]1O; InChIKey XCVCLIRZZCGEMU-WMTHMIERSA-N; synonyms 11-epi-prostaglandin F2alpha ethanolamide; 11beta-PGF2alpha-EA; 11beta-PGF2alpha-ethanolamine; 11beta-prostamide F2alpha; 9alpha,11beta-PGF2-ethanolamine; N-(9S,11S,15S-trihydroxy-5Z,13E-prostadienoyl)-ethanolamine; ChEBI 85175; reaction: NADPH + H+ + prostaglandin D2-ethanolamide <=> NADP + 11beta-prostaglandin F2-ethanolamide (rxn52058)
N-(5Z,8Z,11Z,14Z-eicosatetraenoyl)-sphing-4-enine (cpd41359): formula C38H67NO3, charge 0; SMILES CCCCC/C=C\C/C=C\C/C=C\C/C=C\CCCC(=O)N[C@@H](CO)[C@H](O)/C=C/CCCCCCCCCCCCC; InChIKey JFUBEVZVSISOGF-DNLSVOTPSA-N; synonyms (5Z,8Z,11Z,14Z)-N-[(2S,3R,4E)-1,3-dihydroxyoctadec-4-en-2-yl]icosa-5,8,11,14-tetraenamide; Cer(d18:1/20:4); N-arachidonoylsphing-4-enine; ChEBI 85198; reaction: H2O + N-(5Z,8Z,11Z,14Z-eicosatetraenoyl)-sphing-4-enine <=> Arachidonate + Sphingoid (rxn52064)
N-(9Z-octadecenoyl)-(4R)-hydroxysphinganine (cpd41360): formula C36H71NO4, charge 0; SMILES CCCCCCCC/C=C\CCCCCCCC(=O)N[C@@H](CO)[C@H](O)[C@H](O)CCCCCCCCCCCCCC; InChIKey ATGQXSBKTQANOH-UWVGARPKSA-N; synonyms (9Z)-N-[(2S,3S,4R)-1,3,4-trihydroxyoctadecan-2-yl]octadec-9-enamide; Cer(t18:0/18:1n-9); N-(9Z-octadecenoyl)phytosphingosine; N-oloeoyl-4-hydroxysphinganine; PHCer C18:1(n-9); ChEBI 85204; reaction: H2O + N-(9Z-octadecenoyl)-(4R)-hydroxysphinganine <=> Oleate + Phytosphingosine (rxn52068)
N-(5Z,8Z,11Z,14Z-eicosatetraenoyl)-sphinganine (cpd41361): formula C38H69NO3, charge 0; SMILES CCCCC/C=C\C/C=C\C/C=C\C/C=C\CCCC(=O)N[C@@H](CO)[C@H](O)CCCCCCCCCCCCCCC; InChIKey NXKPWQUXGKASPM-AJIQFNDCSA-N; synonyms (5Z,8Z,11Z,14Z)-N-[(2S,3R)-1,3-dihydroxyoctadecan-2-yl]icosa-5,8,11,14-tetraenamide; Cer(d18:0/20:4n-6); DHCer C20:4(n-6); N-(5Z,8Z,11Z,14Z-eicosatetraenoyl)dihydrosphingosine; N-(5Z,8Z,11Z,14Z-icosatetraenoyl)dihydrosphingosine; N-(5Z,8Z,11Z,14Z-icosatetraenoyl)sphinganine; N-arachidonoyldihydrosphingosine; ChEBI 85206; reaction: H2O + N-(5Z,8Z,11Z,14Z-eicosatetraenoyl)-sphinganine <=> Arachidonate + Sphinganine (rxn52070)
N-(5Z,8Z,11Z,14Z-eicosatetraenoyl)-(4R)-hydroxysphinganine (cpd41362): formula C38H69NO4, charge 0; SMILES CCCCC/C=C\C/C=C\C/C=C\C/C=C\CCCC(=O)N[C@@H](CO)[C@H](O)[C@H](O)CCCCCCCCCCCCCC; InChIKey MYFWOINCQDEQRM-RGSGCEEESA-N; synonyms (5Z,8Z,11Z,14Z)-N-[(2S,3S,4R)-1,3,4-trihydroxyoctadecan-2-yl]icosa-5,8,11,14-tetraenamide; Cer(t18:0/20:4n-6); N-(5Z,8Z,11Z,14Z-eicosatetraenoyl)phytosphingosine; N-(5Z,8Z,11Z,14Z-icosatetraenoyl)-4-hydroxysphinganine; N-(5Z,8Z,11Z,14Z-icosatetraenoyl)phytosphingosine; N-arachidonoyl-4-hydroxysphinganine; PHCer C20:4(n-6); ChEBI 85207; reaction: H2O + N-(5Z,8Z,11Z,14Z-eicosatetraenoyl)-(4R)-hydroxysphinganine <=> Arachidonate + Phytosphingosine (rxn52071)
N-octadecanoyl-1-(9Z-octadecenoyl)-sn-glycero-3-phosphoethanolamine (cpd41365): formula C41H79NO8P, charge -1; SMILES CCCCCCCC/C=C\CCCCCCCC(=O)OC[C@@H](O)COP(=O)([O-])OCCNC(=O)CCCCCCCCCCCCCCCCC; InChIKey LIPZZWCCANYPKE-DJEJVYNPSA-M; synonyms (2R)-2-hydroxy-3-{[(9Z)-octadec-9-enoyl]oxy}propyl 2-(octadecanoylamino)ethyl phosphate; N-octadecanoyl-1-(9Z-octadecenoyl)-sn-glycero-3-phosphoethanolamine(1-); ChEBI 85219; reaction: H2O + N-octadecanoyl-1-(9Z-octadecenoyl)-sn-glycero-3-phosphoethanolamine => H+ + Oleate + N-octadecanoyl-sn-glycero-3-phospho-ethanolamine (rxn52073)
N(alpha)-acetyl-D-methionine (cpd41366): formula C7H12NO3S, charge -1; SMILES CSCC[C@@H](NC(C)=O)C(=O)[O-]; InChIKey XUYPXLNMDZIRQH-ZCFIWIBFSA-M; synonyms (2R)-2-acetamido-4-(methylsulfanyl)butanoate; N-Ac-D-Met(1-); N-acetyl-D-methioninate; ChEBI 85220; reaction: N(alpha)-acetyl-D-methionine <=> N-Acetylmethionine (rxn54766)
N-eicosanoyl-1-(9Z-octadecenoyl)-sn-glycero-3-phosphoethanolamine (cpd41367): formula C43H83NO8P, charge -1; SMILES CCCCCCCC/C=C\CCCCCCCC(=O)OC[C@@H](O)COP(=O)([O-])OCCNC(=O)CCCCCCCCCCCCCCCCCCC; InChIKey FPTSLKCBYZXNAK-JHWHEROUSA-M; synonyms (2R)-2-hydroxy-3-{[(9Z)-octadec-9-enoyl]oxy}propyl 2-(icosanoylamino)ethyl phosphate; N-eicosanoyl-1-oleoyl-sn-glycero-3-phosphoethanolamine(1-); ChEBI 85221; reaction: H2O + N-eicosanoyl-1-(9Z-octadecenoyl)-sn-glycero-3-phosphoethanolamine => H+ + Oleate + N-eicosanoyl-sn-glycero-3-phosphoethanolamine (rxn52074)
N-octadecanoyl-sn-glycero-3-phospho-ethanolamine (cpd41372): formula C23H47NO7P, charge -1; SMILES CCCCCCCCCCCCCCCCCC(=O)NCCOP(=O)([O-])OC[C@H](O)CO; InChIKey GWPSWVKRTQYSAW-JOCHJYFZSA-M; synonyms (2R)-2,3-dihydroxypropyl 2-(octadecanoylamino)ethyl phosphate; sn-glycero-3-phospho-N-(stearoyl)ethanolamine; N-stearoyl-sn-glycero-3-phosphoethanolamine(1-); MetaCyc CPD-22239; ChEBI 85227; reaction: H2O + N-octadecanoyl-1-(9Z-octadecenoyl)-sn-glycero-3-phosphoethanolamine => H+ + Oleate + N-octadecanoyl-sn-glycero-3-phospho-ethanolamine (rxn52073)
1-O-(9Z-octadecenyl)-2-(5Z,8Z,11Z,14Z-eicosatetraenoyl)-sn-glycero-3-phosphate (cpd41376): formula C41H71O7P, charge -2; SMILES CCCCC/C=C\C/C=C\C/C=C\C/C=C\CCCC(=O)O[C@H](COCCCCCCCC/C=C\CCCCCCCC)COP(=O)([O-])[O-]; InChIKey XXNDXYPDJRWJNS-WQOZCSOVSA-L; synonyms (2R)-2-{[(9Z-octadecenyl)-2-(5Z,8Z,11Z,14Z)-icosa-5,8,11,14-tetraenoyl]oxy}-3-{[(9Z)-octadec-9-en-1-yl]oxy}propyl phosphate; 1-O-oleyl-2-arachidonoyl-sn-glycero-3-phosphate(2-); PA (1-O-18:1n-9/20:4n-6); ChEBI 85231; reaction: Arachidonyl-CoA + 1-O-(9Z-octadecenyl)-sn-glycero-3-phosphate <=> CoA + 1-O-(9Z-octadecenyl)-2-(5Z,8Z,11Z,14Z-eicosatetraenoyl)-sn-glycero-3-phosphate (rxn52077)
prostaglandin D2-1-glycerol ester (cpd41377): formula C23H38O7, charge 0; SMILES CCCCC[C@H](O)/C=C/[C@H]1C(=O)C[C@H](O)[C@@H]1C/C=C\CCCC(=O)OCC(O)CO; InChIKey AWSHXGOINMVSGP-LJAYCTNTSA-N; synonyms 1(3)-glycerylprostaglandin D2; 2,3-dihydroxypropyl (5Z,13E,15S)-9alpha,15-dihydroxy-11-oxoprosta-5,13-dien-1-oate; PGD2-1-glyceryl ester; ChEBI 85232; reaction: H2O + prostaglandin D2-1-glycerol ester => H+ + Glycerol + Prostaglandin D2 (rxn52078)
11-oxo-5Z,9,12E,14E-prostatetraenoate (cpd41378): formula C23H34O5, charge 0; SMILES CCCCC/C=C/C=C1/C(=O)C=C[C@@H]1C/C=C\CCCC(=O)OC(CO)CO; InChIKey JGKIBUMNHSZUSL-SLDNAQRASA-N; synonyms 1,3-dihydroxypropan-2-yl (5Z,12E,14E)-11-oxoprosta-5,9,12,14-tetraen-1-oate; 11-oxo-5Z,9,12E,14E-prostatetraenoic acid 2-glyceryl ester; 2-glyceryl 11-oxo-5Z,9,12E,14E-prostatetraenoate; ChEBI 85238; reaction: H2O + 11-oxo-5Z,9,12E,14E-prostatetraenoate => H+ + Glycerol + 15-Deoxy-PGJ2 (rxn52079)
1-octanoylglycerol (cpd41379): formula C11H22O4, charge 0; SMILES CCCCCCCC(=O)OCC(O)CO; InChIKey GHBFNMLVSPCDGN-UHFFFAOYSA-N; synonyms 1-Monocaprylin; 1-Monooctanoin; 2,3-dihydroxypropyl octanoate; Glycerol-1-monooctanoate; Glyceryl 1-monooctanoate; Monoctanoin; Octanoic acid 1-monoglyceride; alpha-Monocaprylin; ChEBI 85241; reaction: H2O + 1-octanoylglycerol => H+ + Glycerol + octanoate (rxn51900)
N-(4Z,7Z,10Z,13Z,16Z,19Z)-docosahexaenoyl-sn-glycero-3-phosphoethanolamine (cpd41380): formula C27H43NO7P, charge -1; SMILES CC/C=C\C/C=C\C/C=C\C/C=C\C/C=C\C/C=C\CCC(=O)NCCOP(=O)([O-])OC[C@H](O)CO; InChIKey YLEKZMUIJDSEKO-PAUXXPOVSA-M; synonyms (2R)-2,3-dihydroxypropyl 2-{[(4Z,7Z,10Z,13Z,16Z,19Z)-docosa-4,7,10,13,16,19-hexaenoyl]amino}ethyl phosphate; ChEBI 85250; reaction: H2O + N-(4Z,7Z,10Z,13Z,16Z,19Z)-docosahexaenoyl-sn-glycero-3-phosphoethanolamine <=> H+ + Glycerol-3-phosphate + N-(4Z,7Z,10Z,13Z,16Z,19Z)-docosahexaenoyl ethanolamine (rxn52086)
N-(4Z,7Z,10Z,13Z,16Z,19Z)-docosahexaenoyl ethanolamine (cpd41381): formula C24H37NO2, charge 0; SMILES CC/C=C\C/C=C\C/C=C\C/C=C\C/C=C\C/C=C\CCC(=O)NCCO; InChIKey GEEHOLRSGZPBSM-KUBAVDMBSA-N; synonyms (4Z,7Z,10Z,13Z,16Z,19Z)-N-(2-hydroxyethyl)docosa-4,7,10,13,16,19-hexaenamide; Anandamide (22:6, n-3); N-(4Z,7Z,10Z,13Z,16Z,19Z-docosahexaenoyl)-ethanolamine; N-cis-4,7,10,13,16,19-docosahexanoylethanolamine; ChEBI 85252; reaction: H2O + N-(4Z,7Z,10Z,13Z,16Z,19Z)-docosahexaenoyl-sn-glycero-3-phosphoethanolamine <=> H+ + Glycerol-3-phosphate + N-(4Z,7Z,10Z,13Z,16Z,19Z)-docosahexaenoyl ethanolamine (rxn52086)
N-eicosanoyl ethanolamine (cpd41382): formula C22H45NO2, charge 0; SMILES CCCCCCCCCCCCCCCCCCCC(=O)NCCO; InChIKey AUJVQJHODMISJP-UHFFFAOYSA-N; synonyms N-(2-hydroxyethyl)icosanamide; N-(eicosanoyl)ethanolamine; N-arachidoyl ethanolamine; N-arachidoylethanolamine; N-eicosanoyl-ethanolamine; N-eicosanoylethanolamine; N-icosanoylethanolamine; eicosanoyl ethanolamide; ChEBI 85253; reaction: H2O + N-eicosanoyl-sn-glycero-3-phosphoethanolamine <=> H+ + Glycerol-3-phosphate + N-eicosanoyl ethanolamine (rxn52085)
N-(dodecanoyl)-sphinganine (cpd41383): formula C30H61NO3, charge 0; SMILES CCCCCCCCCCCCCCC[C@@H](O)[C@H](CO)NC(=O)CCCCCCCCCCC; InChIKey UHWYQXNZIBLESO-URLMMPGGSA-N; synonyms C12:0 DHCer; Cer(d18:0/12:0); N-[(2S,3R)-1,3-dihydroxyoctadecan-2-yl]dodecanamide; N-dodecanoyldihydrosphingosine; N-lauroyldihydrosphingosine; N-lauroylsphinganine; ChEBI 85261; reaction: H2O + N-(dodecanoyl)-sphinganine <=> Sphinganine + ddca (rxn52087)
S-3-[(2R)-phycoerythrobilin]-L-cysteine residue (cpd41389): formula C36H42N5O7R2S, charge -1; SMILES *[NH2+][C@@H](CS[C@@H](C)[C@H]1C(C=c2[nH]/c(=C\c3[nH]c(C[C@H]4NC(=O)C(C=C)=C4C)c(C)c3CCC(=O)[O-])c(CCC(=O)[O-])c2C)=NC(=O)[C@@H]1C)C(*)=O; ChEBI 85279
S-3-[(2R)-phycocyanobilin]-L-cysteine residue (cpd41390): formula C36H42N5O7R2S, charge -1; SMILES *[NH2+][C@@H](CS[C@@H](C)[C@H]1C(C=c2[nH]/c(=C\c3[nH]c(CC4=NC(=O)C(CC)=C4C)c(C)c3CCC(=O)[O-])c(CCC(=O)[O-])c2C)=NC(=O)[C@@H]1C)C(*)=O; ChEBI 85280
N-(11Z-eicosenoyl)-sphing-4-enine (cpd41391): formula C38H73NO3, charge 0; SMILES CCCCCCCC/C=C\CCCCCCCCCC(=O)N[C@@H](CO)[C@H](O)/C=C/CCCCCCCCCCCCC; InChIKey VJSANVIMIYPTLW-XXGFTFAKSA-N; synonyms (11Z)-N-[(2S,3R,4E)-1,3-dihydroxyoctadec-4-en-2-yl]icos-11-enamide; Cer(d18:1/20:1n-9); N-(11Z)-eicosenoylsphingosine; N-(11Z)-icosenoylsphing-4-enine; N-gondoylsphingosine; ChEBI 85284; reaction: H2O + N-(11Z-eicosenoyl)-sphing-4-enine <=> Sphingoid + Icosenoic acid (rxn52065)
N-(11Z-eicosenoyl)-sphinganine (cpd41392): formula C38H75NO3, charge 0; SMILES CCCCCCCC/C=C\CCCCCCCCCC(=O)N[C@@H](CO)[C@H](O)CCCCCCCCCCCCCCC; InChIKey PULBITQLTXYVQX-FMECKOKGSA-N; synonyms (11Z)-N-[(2S,3R)-1,3-dihydroxyoctadecan-2-yl]icos-11-enamide; C20:1n-9 DHCer; Cer(d18:0/20:1n-9); N-(11Z)-eicosenoyldihydrosphingosine; N-(11Z)-eicosenoylsphinganine; N-(11Z)-icosenoyldihydrosphingosine; N-gondoyldihydrosphingosine; N-gondoylsphinganine; ChEBI 85285; reaction: H2O + N-(11Z-eicosenoyl)-sphinganine <=> Sphinganine + Icosenoic acid (rxn52066)
N-(11Z-eicosenoyl)-(4R)-hydroxysphinganine (cpd41393): formula C38H75NO4, charge 0; SMILES CCCCCCCC/C=C\CCCCCCCCCC(=O)N[C@@H](CO)[C@H](O)[C@H](O)CCCCCCCCCCCCCC; InChIKey UEUNBXJMEZPARB-AFKJKPLPSA-N; synonyms (11Z)-N-[(2S,3S,4R)-1,3,4-trihydroxyoctadecan-2-yl]icos-11-enamide; C20:1n-9 PHCer; Cer(t18:0/20:1n-9); N-(11Z)-eicosenoylphytosphingosine; N-(11Z)-icosenoyl-4-hydroxysphinganine; N-gondoylphytosphingosine; ChEBI 85286; reaction: H2O + N-(11Z-eicosenoyl)-(4R)-hydroxysphinganine <=> Phytosphingosine + Icosenoic acid (rxn52067)
S-3-[(2R)-phycoviolobilin]-L-cysteine residue (cpd41394): formula C36H42N5O7R2S, charge -1; SMILES *[NH2+][C@@H](CS[C@H](C)C1=C(C)C(=O)N[C@H]1Cc1[nH]c(C=c2[nH]c(=CC3=NC(=O)C(CC)=C3C)c(C)c2CCC(=O)[O-])c(CCC(=O)[O-])c1C)C(*)=O; ChEBI 85288